Organism: Homo sapiens

Ligands in cell-cell communication lists:
1. CALM2 (Calmodulin-2): listed by CellTalkDB, LRdb, OmniPath ligrecextra; PMID 32196115
2. CALM1 (Calmodulin-1): listed by LRdb, OmniPath ligrecextra
3. CALM3 (Calmodulin-3): listed by LRdb, OmniPath ligrecextra

Receptor: PLPP6
Protein name: Polyisoprenoid diphosphate/phosphate phosphohydrolase PLPP6